Regulon: HmgQ regulon
Organism: Shewanella sp MR-4
Source: RegPrecise 3
Regulator type: Transcription factor
Regulation mode: activator (repressor)
Size: 3 genes in 2 operons
Method: comparative genomics reconstruction; positions are relative to the first gene's start codon
Biological process: Tyrosine degradation
Effector: 4-hydroxyphenylpyruvate
Regulator family: LysR
Regulator locus tag: Shewmr4_2290
Regulog: HmgQ - Shewanellaceae

Regulated operons:
- hmgQ. Site: ATCTAAAAATTAGAT at -79 (score 5.8). Genes: hmgQ (Shewmr4_2290): Tyrosine degradation transcriptional regulator, LysR family.
- hmgA-hpd. Site: ATCTAATTTTTAGAT at -150 (score 5.8). Genes: hmgA (Shewmr4_2291): Homogentisate 1,2-dioxygenase (EC 1.13.11.5); hpd (Shewmr4_2292): 4-hydroxyphenylpyruvate dioxygenase (EC 1.13.11.27).
